Plcd1, phospholipase C, delta 1 (Rattus norvegicus)

Lipid-related gene in the LIPID MAPS Proteome Database (LMP012423). Gene ID 24655. UniProt P10688.

Synonyms: Plc1;
Map Location: 8q32
EC Number: 3.1.4.11
Catalytic Activity: 1-phosphatidyl-1D-myo-inositol 4,5- bisphosphate + H(2)O = 1D-myo-inositol 1,4,5-trisphosphate + diacylglycerol.
Cofactor: Name=Ca(2+); Xref=ChEBI:CHEBI:29108; Note=Binds 3 Ca(2+) ions per subunit. Two of the Ca(2+) ions are bound to the C2 domain.;
Function: The production of the second messenger molecules diacylglycerol (DAG) and inositol 1,4,5-trisphosphate (IP3) is mediated by activated phosphatidylinositol-specific phospholipase C enzymes. Essential for trophoblast and placental development.
Similarity: Contains 1 C2 domain. {ECO:0000255 PROSITE- ProRule:PRU00041}.
Similarity: Contains 1 PH domain. {ECO:0000255 PROSITE- ProRule:PRU00145}.
Similarity: Contains 1 PI-PLC X-box domain. {ECO:0000255 PROSITE- ProRule:PRU00270}.
Similarity: Contains 1 PI-PLC Y-box domain. {ECO:0000255 PROSITE- ProRule:PRU00271}.
Similarity: Contains 2 EF-hand domains. {ECO:0000255 PROSITE- ProRule:PRU00448}.
KEGG pathways: Calcium signaling pathway; Inositol phosphate metabolism; Inositol phosphate metabolism, PI=> PIP2 => Ins(1,4,5)P3 => Ins(1,3,4,5)P4; Metabolic pathways; Phosphatidylinositol signaling system; Thyroid hormone signaling pathway
GO function: calcium ion binding (IDA); phosphatidylinositol phospholipase C activity (IDA); phosphatidylinositol-4,5-bisphosphate binding (IDA); phospholipid binding (IDA); signal transducer activity (IEA)
GO process: G-protein coupled receptor signaling pathway (IDA); cytosolic calcium ion homeostasis (IMP); intracellular signal transduction (IEA); lipid catabolic process (IEA); positive regulation of cytosolic calcium ion concentration involved in phospholipase C-activating G-protein coupled signaling pathway (IMP); positive regulation of inositol trisphosphate biosynthetic process (IMP); positive regulation of norepinephrine secretion (IMP); regulation of phospholipase C activity (IMP); response to aluminum ion (IEP); response to calcium ion (IMP); response to hyperoxia (IEP); response to organonitrogen compound (IEP); response to peptide hormone (IMP); response to prostaglandin F (IEP)
GO component: cytosol (IDA); membrane (IDA); membrane raft (IDA); mitochondrial membrane (IDA); nucleus (IDA)
Domains: 1-phosphatidylinositol 4,5-bisphosphate phosphodiesterase delta-1; C2 domain; EF-Hand 1, calcium-binding site; EF-hand domain; EF-hand domain pair; PLC-like phosphodiesterase, TIM beta/alpha-barrel domain; Phosphoinositide phospholipase C family; Phospholipase C, phosphatidylinositol-specific , X domain; Phospholipase C, phosphatidylinositol-specific, Y domain; Phospholipase C, phosphoinositol-specific, EF-hand-like; Pleckstrin homology domain; Pleckstrin homology-like domain